Lipopolysaccharides
Equus caballus, Comparative Toxicogenomics Database, MeSH D008070

Lipopolysaccharides results in increased expression of mRNA:
- CXCL8, PTGS2, TNF (PMID 21419499)
- IL6, SAA1 (PMID 22088672)
- IL10 (PMID 23447881)

Lipopolysaccharides results in increased expression of protein:
- IL6, TNF (PMID 15720977)

Interactions in context:
- ethyl pyruvate inhibits the reaction [Lipopolysaccharides results in increased expression of CXCL8 mRNA] (PMID 21419499)
- Carbohydrates metabolite inhibits the reaction [Lipopolysaccharides results in increased expression of IL10 mRNA] (PMID 23447881)
- Carbohydrates metabolite inhibits the reaction [Lipopolysaccharides results in increased expression of IL6 mRNA] (PMID 23447881)
- Ketamine inhibits the reaction [Lipopolysaccharides results in increased expression of IL6 protein] (PMID 15720977)
- ethyl pyruvate inhibits the reaction [Lipopolysaccharides results in increased expression of PTGS2 mRNA] (PMID 21419499)
- Carbohydrates metabolite inhibits the reaction [Lipopolysaccharides results in increased expression of TNF mRNA] (PMID 23447881)
- Carbohydrates metabolite inhibits the reaction [Lipopolysaccharides results in increased expression of TNF protein] (PMID 23447881)
- ethyl pyruvate inhibits the reaction [Lipopolysaccharides results in increased expression of TNF mRNA] (PMID 21419499)
- Ketamine inhibits the reaction [Lipopolysaccharides results in increased expression of TNF protein] (PMID 15720977)
